Caption: Schematic demonstrating that ACP induction with continuation of alcohol intake causes severe pancreatic atrophy and promotes fibroinflammatory milieu in mice, and withdrawal of alcohol promotes regression of pancreatic injury. Treatment with Uro A attenuates ACP disease severity despite continued alcohol intake in C57BL/6 mice by inhibiting the PI3K/AKT/mTOR signaling pathway. (Image created with Bio-Render with license agreement number WO249FGLAB). ACP, alcoholic chronic pancreatitis; PI3K, phosphatidylinositol 3 kinase; Uro A, urolithin A.
Paper: Urolithin A attenuates severity of chronic pancreatitis associated with continued alcohol intake by inhibiting PI3K/AKT/mTOR signaling. Siddharth Mehra, et al. Am J Physiol Gastrointest Liver Physiol. 2022 Oct 1;323(4):G375-G386. PMC9602784, F6
Pathway figure: Urolithin A attenuates severity of chronic pancreatitis associated with continued alcohol intake by inhibiting PI3K/AKT/mTOR signaling
